Cysteine desulfurase_ (sufS, b1680, UniProt P77444); also called Selenocysteine beta-lyase, SCL, Selenocysteine lyase, Selenocysteine reductase

Organism: Escherichia coli K-12 MG1655
EC: 2.8.1.7, 3.13.1.-, 4.4.1.16
Location: Cytoplasm
General function: Involved in metabolic process
Specific function: Cysteine desulfurases mobilize the sulfur from L- cysteine to yield L-alanine, an essential step in sulfur metabolism for biosynthesis of a variety of sulfur-containing biomolecules. Component of the suf operon, which is activated and required under specific conditions such as oxidative stress and iron limitation. Acts as a potent selenocysteine lyase in vitro, that mobilizes selenium from L-selenocysteine. Selenocysteine lyase activity is however unsure in vivo

Reactions:
Selenocysteine + Reduced acceptor <=> Hydrogen selenide + L-Alanine + Acceptor
Se-Methylselenocysteine + Water <=> Pyruvic acid + Ammonia + Methaneselenol
L-Cysteine + SufSE sulfur acceptor complex => L-Alanine + SufSE with bound sulfur
[2Fe-1S] desulfurated iron-sulfur cluster + Adenosine triphosphate + Water + SufBCD scaffold complex + SufSE with bound sulfur => ADP + 5 Hydrogen ion + Phosphate + SufBCD with bound [2Fe-2S] cluster + SufSE sulfur acceptor complex
Adenosine triphosphate + FADH2 + 2 Iron + Water + SufBCD scaffold complex + 2 SufSE with bound sulfur => ADP + FAD + 7 Hydrogen ion + Phosphate + SufBCD with bound [2Fe-2S] cluster + 2 SufSE sulfur acceptor complex
Adenosine triphosphate + FADH2 + 2 Iron + Water + SufBCD with bound [2Fe-2S] cluster + 2 SufSE with bound sulfur => ADP + FAD + 7 Hydrogen ion + Phosphate + SufBCD with two bound [2Fe-2S] clusters + 2 SufSE sulfur acceptor complex
Selenocysteine + reduced acceptor => Hydrogen selenide + L-Alanine + acceptor

Metabolites:
Adenosine triphosphate; ADP; Ammonia; FAD; FADH2; Hydrogen ion; Hydrogen selenide; Iron; L-Alanine; L-Cysteine; Phosphate; Pyruvic acid; Se-Methylselenocysteine; Selenocysteine; Water

Gene Ontology:
Function: binding; catalytic activity; cofactor binding; cysteine desulfurase activity; pyridoxal phosphate binding; sulfurtransferase activity; transferase activity; transferase activity, transferring sulfur-containing groups
Process: cellular amino acid and derivative metabolic process; cellular amino acid metabolic process; cellular metabolic process; cysteine metabolic process; metabolic process; sulfur amino acid metabolic process

References:
PMID 9097039, PMID 9278503, PMID 10684605, PMID 16738553, PMID 10829016, PMID 11827487, PMID 12876288, PMID 11983074, PMID 11997471, PMID 10739946, PMID 10329673, PMID 14644425, PMID 12941942, PMID 10322040, PMID 12089140